4-O-(D-Ribitylphospho)n-di[(2R)-1-glycerophospho]-N-acetyl-beta-D-mannosaminyl-(1->4)-N-acetyl-alpha-D-glucosaminyl-diphospho-ditrans,octacis-undecaprenol
KEGG compound C21508

Properties
* Formula: C77H132N2O27P4(C5H11O7P)n

Reactions
* 4-O-Di[(2R)-1-glycerophospho]-N-acetyl-beta-D-mannosaminyl-(1->4)-N-acetyl-alpha-D-glucosaminyl-diphospho-ditrans,octacis-undecaprenol + n CDP-ribitol <=> 4-O-(D-Ribitylphospho)n-di[(2R)-1-glycerophospho]-N-acetyl-beta-D-mannosaminyl-(1->4)-N-acetyl-alpha-D-glucosaminyl-diphospho-ditrans,octacis-undecaprenol + n CMP (R11621, EC 2.7.8.14)
* n UDP-N-acetyl-alpha-D-glucosamine + 4-O-(D-Ribitylphospho)n-di[(2R)-1-glycerophospho]-N-acetyl-beta-D-mannosaminyl-(1->4)-N-acetyl-alpha-D-glucosaminyl-diphospho-ditrans,octacis-undecaprenol <=> n UDP + 4-O-(2-N-Acetyl-beta-D-glucosaminyl-D-ribitylphospho)n-di[(2R)-1-glycerophospho]-N-acetyl-beta-D-mannosaminyl-(1->4)-N-acetyl-alpha-D-glucosaminyl-diphospho-ditrans,octacis-undecaprenol (R12014, EC 2.4.1.355)
* n UDP-N-acetyl-alpha-D-glucosamine + 4-O-(D-Ribitylphospho)n-di[(2R)-1-glycerophospho]-N-acetyl-beta-D-mannosaminyl-(1->4)-N-acetyl-alpha-D-glucosaminyl-diphospho-ditrans,octacis-undecaprenol <=> n UDP + 4-O-(2-N-Acetyl-alpha-D-glucosaminyl-D-ribitylphospho)n-di[(2R)-1-glycerophospho]-N-acetyl-beta-D-mannosaminyl-(1->4)-N-acetyl-alpha-D-glucosaminyl-diphospho-ditrans,octacis-undecaprenol (R12037, EC 2.4.1.70)

Pathways
* Teichoic acid biosynthesis (map00552)

Comment
* Same as: G13173

Cross-references
* PubChem: 333497491
